A KEGG ortholog group

Pathways:
- Type I polyketide structures (map01052)

Functional classification:
- KEGG Orthology (KO) > Brite Hierarchies > Protein families: metabolism > Polyketide biosynthesis proteins
- Polyketide biosynthesis proteins > Polyketide synthase (PKS) > Modular type I PKS > cis-AT PKS > Stigmatellin PKS

The ortholog described above: stigmatellin polyketide synthase StiH
KEGG ortholog K16412
Symbol: stiH

References:
- Gaitatzis N et al. The biosynthesis of the aromatic myxobacterial electron transport inhibitor stigmatellin is directed by a novel type of modular polyketide synthase. J Biol Chem 277:13082-90 (2002) PMID:11809757
